protein-tyrosine kinase
KEGG ortholog K00903
Symbol: epsB, capB
EC: 2.7.10.3

## Functional classification
- KEGG Orthology (KO) > Brite Hierarchies > Protein families: metabolism > Protein kinases
- KEGG Orthology (KO) > Brite Hierarchies > Protein families: signaling and cellular processes > Transporters
- Enzymes > 2. Transferases > 2.7  Transferring phosphorus-containing groups > 2.7.10  Protein-tyrosine kinases > 2.7.10.3  bacterial tyrosine kinase
- Protein kinases > Non-receptor tyrosine kinases > Bacterial
- Transporters > Other transporters > Accessory factors involved in transport

## Genes in model organisms
- Bacillus subtilis subsp. subtilis 168: epsB, ptkA

## Cross-references
- COG: COG0489
- GO: 0004715
- TC: 8.A.3.2

## References
- Elsholz AK et al. Self-regulation of exopolysaccharide production in Bacillus subtilis by a tyrosine kinase. Genes Dev 28:1710-20 (2014) doi:10.1101/gad.246397.114
- Gerwig J et al. The protein tyrosine kinases EpsB and PtkA differentially affect biofilm formation in Bacillus subtilis. Microbiology 160:682-91 (2014) doi:10.1099/mic.0.074971-0
- Soulat D et al. Staphylococcus aureus operates protein-tyrosine phosphorylation through a specific mechanism. J Biol Chem 281:14048-56 (2006) doi:10.1074/jbc.M513600200
